Reaction: 2 Fe(II)-[cytochrome c] (MNXM1090057) + pyruvate (MNXM23) = 2 Fe(III)-[cytochrome c] (MNXM1090881) + (S)-lactate (MNXM1371363)
Not balanced or not checked.
Compounds:
- Fe(II)-[cytochrome c] (MNXM1090057; rheaG:10350)
- pyruvate (MNXM23; chebi:15361), C3H3O3, charge -1, SMILES CC(=O)C(=O)[O-]
- Fe(III)-[cytochrome c] (MNXM1090881; rheaG:14399)
- (S)-lactate (MNXM1371363; chebi:16651), C3H5O3, charge -1, SMILES C[C@H](O)C(=O)[O-]

The same reaction in each source database:
- Rhea: (S)-lactate + 2 Fe(III)-[cytochrome c] = 2 Fe(II)-[cytochrome c] + pyruvate + 2 H(+)

Names: L-lactate dehydrogenase (cytochrome)
EC numbers: 1.1.2.3 (L-lactate dehydrogenase (cytochrome))
Source identifiers: Rhea 19909
MetaNetX MNXR166056
